RBBP4: innate immunity interactions
Curated in InnateDB. Organism: Homo sapiens.

- EZH2 interacts with RBBP4 (physical association). affinity chromatography technology, PMID 20123894; anti bait coimmunoprecipitation, epithelial cell, prostate gland, PMID 24457600; affinity chromatography technology, PMID 24457600
- ISG15 interacts with RBBP4 (physical association). affinity chromatography technology, PMID 16009940; unspecified method, epithelial cell, cervical cancer cell line, PMID 16009940
- MECOM interacts with RBBP4 (physical association). anti bait coimmunoprecipitation, epithelial cell, ovary adenocarcinoma cell line, PMID 23858473
- RBBP4 interacts with ELAVL1 (physical association; RBBP4 rna). anti bait coimmunoprecipitation, epithelial cell, cervical cancer cell line, PMID 19322201
- RBBP4 interacts with Stat3 (physical association). pull down, epithelial cell, embryonic kidney cell line, PMID 24013128
- RBBP4 physically interacts with MBD3L2 (physical interaction). gst pull down, kidney cell line, PMID 15701600; pull down, PMID 15701600
- RNF2 interacts with RBBP4 (physical association). anti bait coimmunoprecipitation, epithelial cell, prostate gland, PMID 24457600; affinity chromatography technology, PMID 24457600
- ZNF219 interacts with RBBP4 (physical association). anti tag coimmunoprecipitation, epithelial cell, embryonic kidney cell line, PMID 26186194